Relations of Homo sapiens PITPNC1 in PhosphoSitePlus, through Pathway Commons

PITPNC1 has its phosphorylation controlled by PRKCA [PMID 19664994, 20736484, 20815410, 21728994, 21983960, 22496350 and 10 more].